IRAK1: innate immunity interactions
Curated in InnateDB. Organism: Homo sapiens.

AKT1 physically interacts with IRAK1 (physical interaction). coimmunoprecipitation, kidney cell line, PMID 11976320
BTK physically interacts with IRAK1 (physical interaction). coimmunoprecipitation, kidney cell line, PMID 12724322
CDC37 physically interacts with IRAK1 (physical interaction). anti tag coimmunoprecipitation, kidney cell line, PMID 15647277
Complex of 11 interactors (physical association). anti tag coimmunoprecipitation, epithelial cell, embryonic kidney cell line, PMID 21903422
Complex of 13 interactors (physical association). anti tag coimmunoprecipitation, epithelial cell, embryonic kidney cell line, PMID 21903422
Complex of 15 interactors (physical association). anti tag coimmunoprecipitation, epithelial cell, embryonic kidney cell line, PMID 21903422
Complex of 17 interactors (physical association). anti tag coimmunoprecipitation, epithelial cell, embryonic kidney cell line, PMID 21903422
Complex of 18 interactors (physical association). anti tag coimmunoprecipitation, epithelial cell, embryonic kidney cell line, PMID 21903422
Complex of 19 interactors (physical association). anti tag coimmunoprecipitation, epithelial cell, embryonic kidney cell line, PMID 21903422
Complex of 22 interactors (physical association). anti tag coimmunoprecipitation, epithelial cell, embryonic kidney cell line, PMID 21903422
Complex of 28 interactors (physical association). anti tag coimmunoprecipitation, epithelial cell, embryonic kidney cell line, PMID 21903422
Complex of 3 interactors (physical association). anti tag coimmunoprecipitation, epithelial cell, embryonic kidney cell line, PMID 21435586
Complex of 3 interactors (physical association). anti tag coimmunoprecipitation, epithelial cell, embryonic kidney cell line, PMID 21903422
Complex of 3 interactors (physical association). anti tag coimmunoprecipitation, liver cancer cell, PMID 10747026
Complex of 3 interactors (physical association). coimmunoprecipitation, adrenal medulla cell, pheochromocytoma cell line, PMID 14684752
Complex of 3 interactors (physical association). coimmunoprecipitation, kidney cell line, PMID 11259596
Complex of 3 interactors (physical association). coimmunoprecipitation, kidney cell line, PMID 17197697
Complex of 3 interactors (physical association). coimmunoprecipitation, kidney cell line, PMID 9430229
Complex of 3 interactors (physical association). coimmunoprecipitation, monocyte, peripheral blood, PMID 16107720
Complex of 4 interactors (physical association). coimmunoprecipitation, liver cancer cell, PMID 15044087
Complex of 5 interactors (physical association). coimmunoprecipitation, embryonic kidney epithelial cell, kidney, PMID 15866876
Complex of 5 interactors (physical association). coimmunoprecipitation, epithelial cell, embryonic kidney cell line, PMID 15866876
Complex of 9 interactors (physical association). anti tag coimmunoprecipitation, epithelial cell, embryonic kidney cell line, PMID 21903422
FADD physically interacts with IRAK1 (physical interaction). anti tag coimmunoprecipitation, kidney cell line, PMID 17785432; coimmunoprecipitation, kidney cell line, PMID 17785432
HRAS physically interacts with IRAK1 (physical interaction). coimmunoprecipitation, epithelial cell, cervical cancer cell line, PMID 11744690; anti tag coimmunoprecipitation, epithelial cell, cervical cancer cell line, PMID 11744690
HSP90AA1 physically interacts with IRAK1 (physical interaction). anti tag coimmunoprecipitation, kidney cell line, PMID 15647277
HSPA4 physically interacts with IRAK1 (physical interaction). anti tag coimmunoprecipitation, kidney cell line, PMID 15647277
HSPA8 physically interacts with IRAK1 (physical interaction). anti tag coimmunoprecipitation, kidney cell line, PMID 15647277
IDBG-408635 interacts with IRAK1 (transcriptional regulation; IDBG-408635 rna). enzymatic study, embryonic kidney cell line, PMID 16885212
IKBKB physically interacts with IRAK1 (physical interaction). coimmunoprecipitation, kidney cell line, PMID 11096118; coimmunoprecipitation, kidney cell line, PMID 18180283
IKBKG interacts with IRAK1 (physical association). anti bait coimmunoprecipitation, monocyte, peripheral blood, PMID 21220427; affinity chromatography technology, PMID 17997719; affinity chromatography technology, PMID 18347055; affinity chromatography technology, PMID 18180283; affinity chromatography technology, PMID 21220427; anti bait coimmunoprecipitation, PMID 23104095; affinity chromatography technology, PMID 23986494; affinity chromatography technology, PMID 24735611
IKBKG interacts with IRAK1 (physical association). anti tag coimmunoprecipitation, epithelial cell, embryonic kidney cell line, PMID 17997719
IKBKG physically interacts with IRAK1 (physical interaction). pull down, kidney cell line, PMID 18180283; coimmunoprecipitation, kidney cell line, PMID 18180283
IL1R1 physically interacts with IRAK1 (physical interaction). anti tag coimmunoprecipitation, kidney cell line, PMID 9374458; coimmunoprecipitation, kidney cell line, PMID 16286016; coimmunoprecipitation, kidney cell line, PMID 12242293; coimmunoprecipitation, kidney cell line, PMID 12609980
IL1RAP physically interacts with IRAK1 (physical interaction). anti tag coimmunoprecipitation, epithelial cell, cervical cancer cell line, PMID 9371760; anti tag coimmunoprecipitation, kidney cell line, PMID 9374458
IRAK1 interacts with IL1R1 (physical association). coimmunoprecipitation, PMID 8599092; affinity chromatography technology, PMID 12242293; affinity chromatography technology, PMID 22904187; affinity chromatography technology, PMID 8599092; affinity chromatography technology, PMID 16024789; affinity chromatography technology, PMID 12609980; anti tag coimmunoprecipitation, epithelial cell, embryonic kidney cell line, PMID 15905496; affinity chromatography technology, PMID 24735611
IRAK1 interacts with MAP3K7 (physical association). coimmunoprecipitation, kidney cell line, PMID 12242293; coimmunoprecipitation, kidney cell line, PMID 17197697; affinity chromatography technology, PMID 19026643; affinity chromatography technology, PMID 12242293; affinity chromatography technology, PMID 17197697; affinity chromatography technology, PMID 23244239
IRAK1 interacts with MIR146B (transcriptional regulation; MIR146B rna, IRAK1 rna). enzymatic study, embryonic kidney cell line, PMID 16885212
IRAK1 interacts with MYD88 (physical association). anti bait coimmunoprecipitation, neutrophil, blood, PMID 16951367; anti tag coimmunoprecipitation, epithelial cell, embryonic kidney cell line, PMID 21903422; affinity chromatography technology, PMID 11544529; affinity chromatography technology, PMID 11960013; affinity chromatography technology, PMID 11976320; affinity chromatography technology, PMID 21903422; affinity chromatography technology, PMID 10383454; affinity chromatography technology, PMID 17920759; affinity chromatography technology, PMID 22011580; affinity chromatography technology, PMID 12538665; affinity chromatography technology, PMID 16024789; affinity chromatography technology, PMID 16461741; affinity chromatography technology, PMID 17548806; affinity chromatography technology, PMID 16951688; affinity chromatography technology, PMID 17276401; anti tag coimmunoprecipitation, PMID 21179087; anti tag coimmunoprecipitation, PMID 17567694; anti bait coimmunoprecipitation, monocyte, peripheral blood, PMID 26732763
IRAK1 interacts with PELI1 (physical association). anti bait coimmunoprecipitation, PMID 16884718; affinity chromatography technology, PMID 17675297; affinity chromatography technology, PMID 15917247; affinity chromatography technology, PMID 16951688; affinity chromatography technology, PMID 12496252; affinity chromatography technology, PMID 16884718; anti bait coimmunoprecipitation, epithelial cell, embryonic kidney cell line, PMID 26082489
IRAK1 interacts with PELI3 (physical association). anti bait coimmunoprecipitation, PMID 16884718; pull down, kidney cell line, PMID 19081057; affinity chromatography technology, PMID 18326498; affinity chromatography technology, PMID 17675297; affinity chromatography technology, PMID 12874243; affinity chromatography technology, PMID 15917247; affinity chromatography technology, PMID 16884718
IRAK1 interacts with Peli1 (physical association). pull down, kidney cell line, PMID 19081057
IRAK1 interacts with Ptpn6 (physical association). affinity chromatography technology, epithelial cell, embryonic kidney cell line, PMID 18391954
IRAK1 interacts with Rsad2 (physical association). anti tag coimmunoprecipitation, epithelial cell, embryonic kidney cell line, PMID 21435586; affinity chromatography technology, PMID 21435586
IRAK1 interacts with TNFRSF13B (physical association). pull down, B cell, B-lymphoma cell line, PMID 20676093; affinity chromatography technology, PMID 20676093
IRAK1 interacts with TOLLIP (physical association). anti tag coimmunoprecipitation, epithelial cell, embryonic kidney cell line, PMID 19716405; affinity chromatography technology, PMID 17113392; affinity chromatography technology, PMID 10854325; affinity chromatography technology, PMID 21903422; affinity chromatography technology, PMID 11397809; affinity chromatography technology, PMID 16024789; affinity chromatography technology, PMID 19716405; affinity chromatography technology, PMID 16107720; affinity chromatography technology, PMID 15388348; affinity chromatography technology, PMID 17276401; affinity chromatography technology, PMID 23244239
IRAK1 physically interacts with CHUK (physical interaction). coimmunoprecipitation, kidney cell line, PMID 18180283
IRAK1 physically interacts with IKBKG (physical interaction). coimmunoprecipitation, epithelial cell, cervical cancer cell line, PMID 11583588; pull down, PMID 18180283; pull down, PMID 18347055
IRAK1 physically interacts with IL10 (physical interaction; IL10 dna). chromatin immunoprecipitation assays, monocyte, peripheral blood, PMID 15465816
IRAK1 physically interacts with IRAK1 (physical interaction). affinity chromatography technology, kidney cell line, PMID 15647277; two hybrid, PMID 11259596; anti tag coimmunoprecipitation, fibroblast, osteosarcoma cell line, PMID 16024789; enzymatic study, PMID 11397809; enzymatic study, PMID 16024789; enzymatic study, PMID 18524972; enzymatic study, PMID 14625308; coimmunoprecipitation, PMID 10383454
IRAK1 physically interacts with IRAK1 (physical interaction). coimmunoprecipitation, kidney cell line, PMID 11096118
IRAK1 physically interacts with IRAK1BP1 (physical interaction). coimmunoprecipitation, kidney cell line, PMID 11096118; two hybrid, PMID 11096118
IRAK1 physically interacts with IRAK2 (physical interaction). anti tag coimmunoprecipitation, kidney cell line, PMID 16024789; fluorescent resonance energy transfer, PMID 12138165; coimmunoprecipitation, PMID 10383454
IRAK1 physically interacts with IRF7 (physical interaction). anti tag coimmunoprecipitation, kidney cell line, PMID 15767370; pull down, PMID 21903422; fluorescent resonance energy transfer, PMID 15767370; enzymatic study, PMID 15767370
IRAK1 physically interacts with TAB2 (physical interaction). coimmunoprecipitation, kidney cell line, PMID 12242293; coimmunoprecipitation, kidney cell line, PMID 18180283
IRAK1 physically interacts with TLR5 (physical interaction). coimmunoprecipitation, monocyte, peripheral blood, PMID 11953430
IRAK2 interacts with IRAK1 (physical association). affinity chromatography technology, PMID 21903422; Split renilla luciferase complementation, epithelial cell, embryonic kidney cell line, PMID 24973222
IRAK4 interacts with IRAK1 (physical association). affinity chromatography technology, PMID 11960013; affinity chromatography technology, PMID 21903422; affinity chromatography technology, PMID 12538665; affinity chromatography technology, PMID 17785851; affinity chromatography technology, PMID 16951688; affinity chromatography technology, PMID 16024789; affinity chromatography technology, PMID 19166926; affinity chromatography technology, PMID 17276401; anti tag coimmunoprecipitation, epithelial cell, embryonic kidney cell line, PMID 15905496; affinity chromatography technology, PMID 24735611
IRAK4 physically interacts with IRAK1 (physical interaction). two hybrid, PMID 12860405; coimmunoprecipitation, kidney cell line, PMID 17276401; coimmunoprecipitation, kidney cell line, PMID 12538665; coimmunoprecipitation, kidney cell line, PMID 15084582; anti tag coimmunoprecipitation, kidney cell line, PMID 11960013; two hybrid, PMID 11960013; protein complementation assay, PMID 18221795; enzymatic study, PMID 11960013; enzymatic study, PMID 16024789
ITGAM physically interacts with IRAK1 (physical interaction). coimmunoprecipitation, monocyte, peripheral blood, PMID 11701612
MAPK14 physically interacts with IRAK1 (physical interaction). anti tag coimmunoprecipitation, epithelial cell, liver cancer cell, PMID 15388348
MYD88 physically interacts with IRAK1 (physical interaction). anti tag coimmunoprecipitation, fibroblast, osteosarcoma cell line, PMID 16024789; anti tag coimmunoprecipitation, kidney cell line, PMID 12538665; coimmunoprecipitation, monocyte, peripheral blood, PMID 17228323; anti tag coimmunoprecipitation, kidney cell line, PMID 17276401; coimmunoprecipitation, kidney cell line, PMID 11976320; coimmunoprecipitation, endothelial cell, microvascular endothelial cell, PMID 17785432; coimmunoprecipitation, PMID 10383454
NFKBIA physically interacts with IRAK1 (physical interaction). chromatin immunoprecipitation assays, epithelial cell, breast adenocarcinoma cell line, PMID 18276832
NLRP12 physically interacts with IRAK1 (physical interaction). anti tag coimmunoprecipitation, monocyte, peripheral blood, PMID 16203735
PELI1 physically interacts with IRAK1 (physical interaction). anti tag coimmunoprecipitation, kidney cell line, PMID 16951688; pull down, PMID 19081057; enzymatic study, PMID 17997719; enzymatic study, PMID 19264966; protein kinase assay, PMID 19264966; enzymatic study, PMID 21204785
PELI2 interacts with IRAK1 (physical association). anti bait coimmunoprecipitation, PMID 16884718; pull down, kidney cell line, PMID 19081057; affinity chromatography technology, PMID 17675297; affinity chromatography technology, PMID 15917247; affinity chromatography technology, PMID 12860405; affinity chromatography technology, PMID 16884718
PELI2 physically interacts with IRAK1 (physical interaction). anti tag coimmunoprecipitation, kidney cell line, PMID 12860405; enzymatic study, PMID 12860405; coimmunoprecipitation, PMID 12860405
PIN1 interacts with IRAK1 (physical association). pull down, monocyte, peripheral blood, PMID 21743479; anti bait coimmunoprecipitation, monocyte, peripheral blood, PMID 21743479
PRKCI physically interacts with IRAK1 (physical interaction). coimmunoprecipitation, adrenal medulla cell, pheochromocytoma cell line, PMID 14684752
PRKCZ physically interacts with IRAK1 (physical interaction). coimmunoprecipitation, monocyte, peripheral blood, PMID 11937546
Phosphorylation of IRAK2 by IRAK1 (phosphorylation; IRAK1 as enzyme, IRAK2 as enzyme target). in-gel kinase assay, PMID 10383454
Phosphorylation of TOLLIP by IRAK1 (phosphorylation; IRAK1 as enzyme, TOLLIP as enzyme target). in-gel kinase assay, PMID 11751856
Phosphorylation of IRAK3 by IRAK1 (phosphorylation; IRAK1 as enzyme, IRAK3 as enzyme target). in-gel kinase assay, PMID 10383454
Phosphorylation of PELI1 by IRAK1 (phosphorylation reaction; PELI1 as enzyme target, IRAK1 as enzyme). protein kinase assay, PMID 17997719
Phosphorylation of PELI3 by IRAK1 (phosphorylation reaction; PELI3 as enzyme target, IRAK1 as enzyme). protein kinase assay, PMID 17997719
Phosphorylation of IRAK1 by IRAK4 (phosphorylation; IRAK1 as enzyme target, IRAK4 as enzyme). in-gel kinase assay, kidney cell line, PMID 12538665
Phosphorylation of IRAK1 by PELI2 (phosphorylation; PELI2 as enzyme, IRAK1 as enzyme target). in-gel kinase assay, kidney cell line, PMID 12860405
Phosphorylation of IRAK1 by IRAK1 (phosphorylation; IRAK1 as enzyme, IRAK1 as enzyme target). in-gel kinase assay, PMID 11751856; in-gel kinase assay, kidney cell line, PMID 12054681
RCAN1 interacts with IRAK1 (physical association). anti tag coimmunoprecipitation, epithelial cell, embryonic kidney cell line, PMID 19716405; affinity chromatography technology, PMID 19716405
RIPK2 physically interacts with IRAK1 (physical interaction). anti tag coimmunoprecipitation, kidney cell line, PMID 15691841; anti tag coimmunoprecipitation, kidney cell line, PMID 16824733
SIGIRR physically interacts with IRAK1 (physical interaction). anti tag coimmunoprecipitation, colonic adenocarcinoma cell line, PMID 12925853; anti tag coimmunoprecipitation, kidney cell line, PMID 15866876
STAT3 physically interacts with IRAK1 (physical interaction). coimmunoprecipitation, mononuclear cell, peripheral blood mononuclear cell, PMID 15465816
STIP1 physically interacts with IRAK1 (physical interaction). anti tag coimmunoprecipitation, kidney cell line, PMID 15647277
SUMO1 physically interacts with IRAK1 (physical interaction). anti tag coimmunoprecipitation, monocyte, peripheral blood, PMID 16690127
TLR2 physically interacts with IRAK1 (physical interaction). anti tag coimmunoprecipitation, kidney cell line, PMID 10395652
TLR4 physically interacts with IRAK1 (physical interaction). anti tag coimmunoprecipitation, kidney cell line, PMID 9625770
TNFAIP3 interacts with IRAK1 (physical association). anti bait coimmunoprecipitation, monocyte, peripheral blood, PMID 21220427; affinity chromatography technology, PMID 21220427
TOLLIP physically interacts with IRAK1 (physical interaction). anti tag coimmunoprecipitation, fibroblast, osteosarcoma cell line, PMID 16024789; anti tag coimmunoprecipitation, kidney cell line, PMID 17276401; anti tag coimmunoprecipitation, kidney cell line, PMID 15388348
TRAF3 physically interacts with IRAK1 (physical interaction). anti tag coimmunoprecipitation, kidney cell line, PMID 16306936
TRAF4 physically interacts with IRAK1 (physical interaction). anti tag coimmunoprecipitation, kidney cell line, PMID 16052631
TRAF6 interacts with IRAK1 (physical association). anti tag coimmunoprecipitation, epithelial cell, embryonic kidney cell line, PMID 19716405; anti bait coimmunoprecipitation, neutrophil, blood, PMID 16951367; anti bait coimmunoprecipitation, monocyte, peripheral blood, PMID 21220427; anti tag coimmunoprecipitation, epithelial cell, embryonic kidney cell line, PMID 22033459; affinity chromatography technology, PMID 8837778; affinity chromatography technology, PMID 10920205; affinity chromatography technology, PMID 12566447; affinity chromatography technology, PMID 11960013; affinity chromatography technology, PMID 9374458; affinity chromatography technology, PMID 11287640; affinity chromatography technology, PMID 18234474; affinity chromatography technology, PMID 20043910; affinity chromatography technology, PMID 21220427; affinity chromatography technology, PMID 22033459; affinity chromatography technology, PMID 10383454; affinity chromatography technology, PMID 11518704; affinity chromatography technology, PMID 17785851; affinity chromatography technology, PMID 11397809; affinity chromatography technology, PMID 12242293; affinity chromatography technology, PMID 16951688; affinity chromatography technology, PMID 12496252; affinity chromatography technology, PMID 18056395; affinity chromatography technology, PMID 16024789; affinity chromatography technology, PMID 19166926; affinity chromatography technology, PMID 14625308; affinity chromatography technology, PMID 19716405; affinity chromatography technology, PMID 17197697; affinity chromatography technology, PMID 23244239; affinity chromatography technology, PMID 23381138; affinity chromatography technology, PMID 24434549; affinity chromatography technology, PMID 24735611
TRAF6 physically interacts with IRAK1 (physical interaction). anti tag coimmunoprecipitation, kidney cell line, PMID 10383454; anti tag coimmunoprecipitation, kidney cell line, PMID 11960013; anti tag coimmunoprecipitation, fibroblast, osteosarcoma cell line, PMID 16024789; anti tag coimmunoprecipitation, kidney cell line, PMID 15894263; coimmunoprecipitation, kidney cell line, PMID 10920205; coimmunoprecipitation, kidney cell line, PMID 11259596; two hybrid, PMID 11259596; anti tag coimmunoprecipitation, kidney cell line, PMID 9374458; anti tag coimmunoprecipitation, kidney cell line, PMID 8837778; coimmunoprecipitation, endothelial cell, microvascular endothelial cell, PMID 17785432; pull down, PMID 22447928; coimmunoprecipitation, PMID 15894263
TRIP6 physically interacts with IRAK1 (physical interaction). flag tag coimmunoprecipitation, PMID 15657077
UNC5CL interacts with IRAK1 (physical association). anti tag coimmunoprecipitation, epithelial cell, embryonic kidney cell line, PMID 22158417
VASP interacts with IRAK1 (physical association). anti bait coimmunoprecipitation, monocyte, peripheral blood, PMID 20044140; affinity chromatography technology, PMID 20044140